AMP biosynthesis via de novo pathway in Bacillus subtilis (strain 168)

Class: Purine metabolism

Sub-pathway: AMP from IMP
Step 1 of 2: Adenylosuccinate synthetase, gene purA (BSU40420), UniProt P29726, EC 6.3.4.4
  IMP + L-aspartate + GTP = N(6)-(1,2-dicarboxyethyl)-AMP + GDP + phosphate + 2 H(+) [RHEA:15753]
  Cofactors: Mg(2+)
  Location: Cytoplasm
  Evidence for the pathway: by sequence model
Step 2 of 2: Adenylosuccinate lyase, gene purB (BSU06440), UniProt P12047, EC 4.3.2.2
  N(6)-(1,2-dicarboxyethyl)-AMP => fumarate + AMP [RHEA:16853] PMID:15182182
  (2S)-2-[5-amino-1-(5-phospho-beta-D-ribosyl)imidazole-4-carboxamido]succinate => 5-amino-1-(5-phospho-beta-D-ribosyl)imidazole-4-carboxamide + fumarate [RHEA:23920] PMID:15182182
